# Mitiglinide calcium hydrate (JP18)
KEGG drug D01854
Also called: Mitiglinide calcium dihydrate; Glufast (TN)

Properties:
  Formula: (C19H24NO3)2. 2H2O. Ca
  Exact mass: 704.3350
  Mol weight: 704.90

Efficacy:
  Antidiabetic, Hypoglycemic, Sulfonylurea receptor agonist

Targets:
  ABCC8(SUR1)/KCNJ11(KIR6.2)

Pathways of the targets:
  ABC transporters (hsa02010)
  Insulin secretion (hsa04911)
  Type II diabetes mellitus (hsa04930)

Metabolism:
  Enzyme: UGT

Class:
  Antidiabetic agent
  DG01508  Sulfonylurea receptor agonist
  DG01735  Glinide
  DG02044  Hypoglycemic agent
  DG01735  Glinide
  Metabolizing enzyme substrate
  DG02924  UGT substrate

Classification:
  Anatomical Therapeutic Chemical (ATC) classification > A ALIMENTARY TRACT AND METABOLISM > A10 DRUGS USED IN DIABETES > A10B BLOOD GLUCOSE LOWERING DRUGS, EXCL. INSULINS > A10BX Other blood glucose lowering drugs, excl. insulins > A10BX08 Mitiglinide
  Therapeutic category of drugs in Japan > 3  Agents affecting metabolism > 39  Other agents affecting metabolism > 396  Antidiabetic agents > 3969  Others
  Drug groups > Antidiabetic agent > DG01508  Sulfonylurea receptor agonist > DG01735  Glinide
  Drug groups > Antidiabetic agent > DG02044  Hypoglycemic agent > DG01735  Glinide
  Drug groups > Metabolizing enzyme substrate > DG02924  UGT substrate
  Drug classes > Antidiabetic agent > DG01735  Glinide
  Drug classes > Antidiabetic agent > DG02044  Hypoglycemic agent
  Target-based classification of drugs > Transporters > ABC transporters > ABCC subfamily > ABCC8(SUR1)/KCNJ11(KIR6.2)
  Drugs listed in the Japanese Pharmacopoeia > Chemicals
  New drug approvals in Japan [br08318.html] > Drugs with new active ingredients
  New drug approvals in the USA, Europe and Japan [br08328.html] > Approval dates by FDA, EMA and PMDA
  Drug metabolizing enzymes and transporters [br08309.html] > Drug metabolizing enzymes

Comment:
  Glinide derivative
  Rapid-onset insulinotropic agents
  Therapeutic category: 3969
  ATC code: A10BX08
  Product: D01854<JP>
  Product (mixture): D10160<JP>

Cross-references:
  PubChem: 7848916
  LigandBox: D01854
